MNXR192252: (6E)-8-methylnon-6-enoyl-CoA:vanillylamine 8-methylnon-6-enoyltranferase

Reaction: (6E)-8-methylnon-6-enoyl-CoA + vanillylamine = H(+) + capsaicin + CoA
Mass and charge balanced.
Compounds:
- (6E)-8-methylnon-6-enoyl-CoA (MNXM1114781; chebi:149597), C31H48N7O17P3S, charge -4, SMILES CC(C)/C=C/CCCCC(=O)SCCNC(=O)CCNC(=O)[C@H](O)C(C)(C)COP(=O)([O-])OP(=O)([O-])OC[C@H]1O[C@@H](N2C=NC3=C2N=CN=C3N)[C@H](O)[C@@H]1OP(=O)([O-])[O-]
- vanillylamine (MNXM6475; chebi:149596), C8H12NO2, charge 1, SMILES COC1=C(O)C=CC(C[NH3+])=C1
- H(+) (MNXM1; mnx:PROTON), H, charge 1, SMILES [H+]
- capsaicin (MNXM726635; chebi:3374), C18H27NO3, charge 0, SMILES COC1=CC(CNC(=O)CCCC/C=C/C(C)C)=CC=C1O
- CoA (MNXM727276; chebi:57287), C21H32N7O16P3S, charge -4, SMILES CC(C)(COP(=O)([O-])OP(=O)([O-])OC[C@H]1O[C@@H](N2C=NC3=C2N=CN=C3N)[C@H](O)[C@@H]1OP(=O)([O-])[O-])[C@@H](O)C(=O)NCCC(=O)NCCS
EC numbers: 2.3.2.35 (capsaicin synthase)

The same reaction in each source database:
- KEGG R12626 ((6E)-8-methylnon-6-enoyl-CoA:vanillylamine 8-methylnon-6-enoyltranferase): (6E)-8-Methylnon-6-enoyl-CoA + Vanillylamine <=> Capsaicin + CoA
- MetaCyc RXN-8927: (E)-8-methylnon-6-enoyl-CoA + vanillylamine => capsaicin + coenzyme A + H+
- Rhea 63832: vanillylamine + (6E)-8-methylnon-6-enoyl-CoA = capsaicin + CoA + H(+)
